Complex: Major Spliceosomal C* complex
Organism: Homo sapiens
Complex Portal accession: CPX-26472
Also called: Step II catalytically activated complex
Assembly: Hetero-55 mer

The spliceosome executes pre-mRNA splicing through a highly dynamic series of compositional and conformational transitions encompassing assembly, activation, catalysis and disassembly of a highly dynamic structure, involving the binding and release of the small nuclear RNAs (snRNA) and protein factors which remove intronic sequence from pre-mRNA. Spliceosome stages are characterized as E, A, B and remodelling of the pre-catalytic spliceosome B complex into the activated spliceosome B-act and subsequently, the catalytically activated spliceosome C* complex to carry out two RNA-catalysed transesterification reactions that lead to intron removal and splicing together of the flanking 5' and 3'-exons. The B-act to C transitions involve extensive re-shuffling of spliceosome components; the B-act to C transition, propelled by the ATPase helicases is less dramatic compared to the B to B-act transition but involves a flux of considerably more proteins than the C to C* and P (post-catalytic spliceosome) to ILS (intron lariat spliceosome) transitions, which is driven by the ATPase/helicases DHX38 and DHX8, respectively.

Properties: Transition from the C to Pre-C*-I complex (CPX-26465) is triggered by the helicase DHX38 (Q92620), leading to the dissociation of the step I splicing factors, and recruitment of the step II splicing factor PSME3IP1 (Q9GZU8) and the helicase DHX8. The step II factors CACTIN, FAM32A, PRKRIP1, and SLU7 are involved in the transition of Pre-C*-I to pre-C*-II (CPX-26467). PSME3IP1 dissociates during the Pre-C*-II to C* (this complex) transition, followed by the recruitment of NKAP to stabilize SLU7 which facilitates docking of 3' splice site and hence exon ligation. The SNRNP200-PRPF8 interface transitions from a disordered state in the Pre-C*-I and Pre-C*-II complexes to ordered in the C* spliceosome.

Gene Ontology: mRNA splicing, via spliceosome (GO:0000398); U2-type catalytic step 2 spliceosome (GO:0071007); spliceosomal complex (GO:0005681)

Components:
- precursor messenger RNA (CHEBI:139356), 2 copies
- CASC3 (Protein CASC3, UniProt O15234), 1 copy
- PLRG1 (Pleiotropic regulator 1, UniProt O43660), 1 copy
- AQR (RNA helicase aquarius, UniProt O60306), 1 copy
- CDC40 (Pre-mRNA-processing factor 17, UniProt O60508), 1 copy
- SNRNP200 (U5 small nuclear ribonucleoprotein 200 kDa helicase, UniProt O75643), 1 copy
- BCAS2 (Pre-mRNA-splicing factor SPF27, UniProt O75934), 1 copy
- SLU7 (Pre-mRNA-splicing factor SLU7, UniProt O95391), 1 copy
- SYF2 (Pre-mRNA-splicing factor SYF2, UniProt O95926), 1 copy
- SNRPB2 (U2 small nuclear ribonucleoprotein B'', UniProt P08579), 1 copy
- SNRPA1 (U2 small nuclear ribonucleoprotein A', UniProt P09661), 1 copy
- SNRPB (Small nuclear ribonucleoprotein-associated proteins B and B', UniProt P14678), 2 copies
- EIF4A3 (Eukaryotic initiation factor 4A-III, UniProt P38919), 1 copy
- BUD31 (Protein BUD31 homolog, UniProt P41223), 1 copy
- MAGOH (Protein mago nashi homolog, UniProt P61326), 1 copy
- SNRPE (Small nuclear ribonucleoprotein E, UniProt P62304), 2 copies
- SNRPF (Small nuclear ribonucleoprotein F, UniProt P62306), 2 copies
- SNRPG (Small nuclear ribonucleoprotein G, UniProt P62308), 2 copies
- SNRPD1 (Small nuclear ribonucleoprotein Sm D1, UniProt P62314), 2 copies
- SNRPD2 (Small nuclear ribonucleoprotein Sm D2, UniProt P62316), 2 copies
- SNRPD3 (Small nuclear ribonucleoprotein Sm D3, UniProt P62318), 2 copies
- SNW1 (SNW domain-containing protein 1, UniProt Q13573), 1 copy
- DHX8 (ATP-dependent RNA helicase DHX8, UniProt Q14562), 1 copy
- EFTUD2 (116 kDa U5 small nuclear ribonucleoprotein component, UniProt Q15029), 1 copy
- PRPF8 (Pre-mRNA-processing-splicing factor 8, UniProt Q6P2Q9), 1 copy
- NKAP (NF-kappa-B-activating protein, UniProt Q8N5F7), 1 copy
- CACTIN (Splicing factor Cactin, UniProt Q8WUQ7), 1 copy
- SNRNP40 (U5 small nuclear ribonucleoprotein 40 kDa protein, UniProt Q96DI7), 1 copy
- CDC5L (Cell division cycle 5-like protein, UniProt Q99459), 1 copy
- CRNKL1 (Crooked neck-like protein 1, UniProt Q9BZJ0), 1 copy
- PRKRIP1 (PRKR-interacting protein 1, UniProt Q9H875), 1 copy
- CWC22 (Pre-mRNA-splicing factor CWC22 homolog, UniProt Q9HCG8), 1 copy
- XAB2 (Pre-mRNA-splicing factor SYF1, UniProt Q9HCS7), 1 copy
- RBM22 (Pre-mRNA-splicing factor RBM22, UniProt Q9NW64), 1 copy
- CWC15 (Spliceosome-associated protein CWC15 homolog, UniProt Q9P013), 1 copy
- PRPF19 (Pre-mRNA-processing factor 19, UniProt Q9UMS4), 4 copies
- PPIE (Peptidyl-prolyl cis-trans isomerase E, UniProt Q9UNP9), 1 copy
- SRRM2 (Serine/arginine repetitive matrix protein 2, UniProt Q9UQ35), 1 copy
- PPIL1 (Peptidyl-prolyl cis-trans isomerase-like 1, UniProt Q9Y3C6), 1 copy
- FAM32A (Protein FAM32A, UniProt Q9Y421), 1 copy
- RBM8A (RNA-binding protein 8A, UniProt Q9Y5S9), 1 copy
- RNA URS00006767A8_9606, 1 copy
- RNA URS00006A1489_9606, 1 copy
- RNA URS000075BAAE_9606, 1 copy

EC: 2.3.2.27, 5.2.1.8, 3.6.4.13
Rhea reactions: RHEA:16237, RHEA:13065
PDB structures: 7W5B
Evidence: physical interaction evidence used in manual assertion (ECO:0000353); emdb:EMD-32321
References: PMID 39068178, PMID 30315277, PMID 31476650, PMID 38658629, PMID 35705093